Organism: Mus musculus

Receptors in cell-cell communication lists:
- Cd4 (T-cell surface glycoprotein CD4): listed by OmniPath ligrecextra; stimulation

Ligand: Q9QWV1